MNXR176079: RXN-11546.c

Reaction: xanthine (MNXM174) + Methylated-methyl-acceptors (MNXM730257) = 3-methylxanthine (MNXM1890) + a demethylated methyl acceptor (MNXM96057)
Not balanced or not checked.

The same reaction in each source database:
- ModelSEED rxn21927 (RXN-11546.c): 3-Methylxanthine + Demethylated-methyl-acceptors = XAN + Methylated-methyl-acceptors
